H2AC7 (histone cluster 1, H2ad)
Signalling relations curated in SPIKE. Organism: Homo sapiens.

- Member of: H3 (family)